Pathway figure: Nanotechnology-driven STING regulation in infectious diseases
Paper: Nanotechnology-driven STING regulation for on-demand therapy. Qianwen Mu, et al. Acta Pharm Sin B. 2026 May;16(5). PMC13198241, F10
Automatic matches of the figure's words to Homo sapiens gene names (unchecked): CD69, APC, APCS, GC

Caption: Nanotechnology-driven STING regulation in infectious diseases. (A) In the alveoli, SP-A or SP-D enters AMs through SP-A- or SP-D-mediated endocytosis. Once inside, cGAMP is released into the cytosol and diffuses into AECs via gap junctions. There, it activates the cGAS–STING pathway, triggering a strong production of type I immune mediators. These mediators enhance the recruitment and differentiation of CD11b+ DCs, which drive robust antiviral responses, including activation of CD8+ T cells and humoral immunity153. Reprinted with the permission from Ref. 153. Copyright © 2020, Science. (B) iMnNA-formulated candidate MnVac was used for pulmonary immunization. By binding to albumin, iMnNA promotes the formation of an in situ local PS protein corona, which enhances the accumulation of the vaccine in the lung parenchyma and facilitates the uptake of antigens by antigen-presenting cells157. Reprinted with the permission from Ref. 157. Copyright © 2025, ACS Nano
